EC 4.1.2.12: 2-dehydropantoate aldolase

Reaction catalysed:
- 2-dehydropantoate = 3-methyl-2-oxobutanoate + formaldehyde
Other names: 2-dehydropantoate formaldehyde-lyase; ketopantoaldolase
Class: Lyases (EC 4.-.-.-) > Carbon-carbon lyases (EC 4.1.-.-) > Aldehyde-lyases (EC 4.1.2.-)
Rhea reactions: 2-dehydropantoate = 3-methyl-2-oxobutanoate + formaldehyde (RHEA:23276)
